Ortholog: tolkin
KEGG ortholog K13046
Symbol: tok
EC: 3.4.24.-

[Functional classification]
- KEGG Orthology (KO) > Brite Hierarchies > Protein families: metabolism > Peptidases and inhibitors
- Peptidases and inhibitors > Metallo peptidases > Family M12: astacin/adamalysin family

[Genes in model organisms]
- Drosophila melanogaster (fruit fly): tok

[References]
- Finelli AL et al. The tolkin gene is a tolloid/BMP-1 homologue that is essential for Drosophila development. Genetics 141:271-81 (1995) PMID:8536976
